Pathway figure: STA-1 Signaling in C
Paper: An Overview of Stress Response and Hypometabolic Strategies in Caenorhabditis elegans: Conserved and Contrasting Signals with the Mammalian System. Benjamin Lant, et al. Int J Biol Sci. 2010;6(1):9-50. PMC2808051, F11
Possible Caenorhabditis elegans genes, matched automatically to the figure's text: daf-7, daf-4, daf-8, sta-1, daf-14, daf-3, daf-5

Caption: STA-1 Signaling in C. elegans. Standard STA-1 activity mirrors the TGF-β pathway, in terms of contribution to development, but there is an alternate mechanism in which STA-1 directly interacts with members of this path. In the absence of DAF-7, 4 or 14, STA-1 is able to directly contribute to TGF-β signaling through interactions with the DAF-1 receptor or the downstream Smad, DAF-8. There is also a proposed feedback inhibition of dauer initiation through (pro-dauer) DAF-3 regulated transcription of sta-1.
